EC 5.4.99.41: lupeol synthase (BRENDA)
Reaction: (3S)-2,3-epoxy-2,3-dihydrosqualene = lupeol
Class: Isomerases > Intramolecular transferases > Transferring other groups
Synonyms: 2,3-oxidosqualene-triterpenoid cyclase, AtLUP1, BPY, lueol synthase, lupeol synthase, LUS, OEW, OSC3, RcLUS, TRW
BRENDA pathways: ginsenoside metabolism
KEGG pathways: Biosynthesis of secondary metabolites; Sesquiterpenoid and triterpenoid biosynthesis
MetaCyc pathways: avenacin A-1 biosynthesis; ginsenosides biosynthesis; glycyrrhetinate biosynthesis; lupeol biosynthesis; mangrove triterpenoid biosynthesis; oleanolate biosynthesis; pentacyclic triterpene biosynthesis; soybean saponin I biosynthesis

Guhling, O.; Hobl, B.; Yeats, T.; Jetter, R. Cloning and characterization of a lupeol synthase involved in the synthesis of epicuticular wax crystals on stem and hypocotyl surfaces of Ricinus communis (2006), Arch. Biochem. Biophys., 448, 60-72.
Organisms: Ricinus communis
Protein: Q2XPU7
Natural substrates and products: 2,3-oxidosqualene -> lupeol (lupeol is the main cuticular wax compound during early stages of hypocotyl development. Enzyme is responsible for formation of the cuticular lupeol and thus for the characteristic surface properties of Rhicinus communis stems)
Substrates and products: 2,3-oxidosqualene -> lupeol (product: 0.9% beta-amyrin and 0.1% alpha-amyrin beside lupeol)
Source tissue: hypocotyl (hypocotyl portion of stem, high activity during early development); stem
Variants: yes (functional expression in Sacchaormyces cerevisiae results in production of lupeol)
Cloning: expression in Sacchaormyces cerevisiae
Names used: lupeol synthase; RcLUS

Sawai, S.; Shindo, T.; Sato, S.; Kaneko, T.; Tabata, S.; Ayabe, S.; Aoki, T. Functional and structural analysis of genes encoding oxidosqualene cyclases of Lotus japonicus (2006), Plant Sci., 170, 247-257.
Organisms: Lotus japonicus
Substrates and products: (S)-2,3-oxidosqualene -> lupeol
Source tissue: root (root nodule)
Variants: functional expression in Saccharomyces cerevisiae mutant with disruption in oxidosqualene cyclase gene results in production of lupeol
Cloning: expression in Saccharomyces cerevisiae
Names used: OSC3

Zhang, H.; Shibuya, M.; Yokota, S.; Ebizuka, Y. Oxidosqualene cyclases from cell suspension cultures of Betula platyphylla var. japonica: molecular evolution of oxidosqualene cyclases in higher plants (2003), Biol. Pharm. Bull., 26, 642-650.
Organisms: Betula platyphylla
Protein: OSCBPW (Q8W3Z2) (var. japonica)
Substrates and products: 2,3-oxidosqualene -> lupeol
Variants: functional expression in Saccharomyces cerevisiae mutant lacking lanosterol synthase activity results in production of lupeol
Cloning: expression in Saccharomyces cerevisae
Names used: BPY

Shibuya, M.; Zhang, H.; Endo, A.; Shishikura, K.; Kushiro, T.; Ebizuka, Y. Two branches of the lupeol synthase gene in the molecular evolution of plant oxidosqualene cyclases (1999), Eur. J. Biochem., 266, 302-307.
Organisms: Olea europaea, Taraxacum officinale
Protein: OEW (Q9SLW3) [Olea europaea]; TRW (Q9SLW1) [Taraxacum officinale]
Substrates and products: 2,3-oxidosqualene -> lupeol (product: sole product, no trace of other oxidosqualene derived products can be detected) [Olea europaea, Taraxacum officinale]
Source tissue: leaf [Olea europaea, Taraxacum officinale]
Variants: expression in Saccharomyces cerevisiae lacking in lanosterol synthase activity results in production of lupeol [Olea europaea, Taraxacum officinale]
Names used: OEW [Olea europaea]; TRW [Taraxacum officinale]

Basyuni, M.; Oku, H.; Tsujimoto, E.; Kinjo, K.; Baba, S.; Takara, K. Triterpene synthases from the Okinawan mangrove tribe, Rhizophoraceae (2007), FEBS J., 274, 5028-5042.
Organisms: Bruguiera gymnorhiza
Protein: LUS (A8CDT3)
Substrates and products: 2,3-oxidosqualene -> lupeol (product: sole product)
Source tissue: leaf
Variants: functional expression in Saccharomyces cerevisiae results in production of lupeol
Cloning: expression in Saccharomyces cerevisae
Names used: LUS

Kushiro, T.; Shibuya, M.; Ebizuka, Y. Chimeric triterpene synthase. A possible model for multifunctional triterpene synthase (1999), J. Am. Chem. Soc., 121, 1208-1216.
Organisms: Arabidopsis thaliana
Protein: LUP1 (Q9C5M3)
Reaction and mechanism: (3S)-2,3-epoxy-2,3-dihydrosqualene = lupeol the final proton abstraction takes place from either of the two gem-dimethyl groups in a 1:1 ratio
Variants: construction of chimeric proteins using beta-amyrin synthase from Panax ginseng and lupeol synthase from Arabidopsis thaliana. Chimera with N-terminal half of beta-amyrin synthase and C-terminal half of lupeol synthase produces beta-amyrin and lupeol in ratio 3:1. Chimera with only the second quarter of the N-terminus from beta-amyrin synthase, produces beta-amyrin and lupeol in a 4:1 ratio, while another chimera created by mixed PCR produces beta-amyrin and lupeol in a 1:4 ratio Arabidopsis thaliana

Kushiro, T.; Shibuya, M.; Masuda, K.; Ebizuka, Y. Mutational studies on triterpene synthases: engineering lupeol synthase into beta-amyrin synthase (2000), J. Am. Chem. Soc., 122, 6816-6824.
Organisms: Olea europaea
Substrates and products: 2,3-oxidosqualene -> lupeol
Variants: L256A (mutation in region responsible for product differentiation. Mutant produces 3.8% beta-amyrin, 69.5% lupeol, 10% butyrospermol and 13.5% of dammara-18(E),21-dien-3beta-ol, dammara-18(Z),21-dien-3beta-ol and dammara-18(28),21-dien-3beta-ol); L256F (mutation in region responsible for product differentiation. Mutant produces 9.8% beta-amyrin, 69.7% lupeol, 17.9% butyrospermol); L256H (mutation in region responsible for product differentiation. Mutant produces 3.8% beta-amyrin, 69.5% lupeol, 10% butyrospermol and 13.5% of dammara-18(E),21-dien-3beta-ol, dammara-18(Z),21-dien-3beta-ol and dammara-18(28),21-dien-3beta-ol); L256W (mutation in region responsible for product differentiation. Mutant produces 74.8% beta-amyrin, 6.9% lupeol, 9.9% butyrospermol and 8.4% germanicol); L256Y (mutation in region responsible for product differentiation. Mutant produces 1.6% beta-amyrin, 54.8% lupeol, 22.7% butyrospermol and 18.7% of dammara-18(E),21-dien-3beta-ol, dammara-18(Z),21-dien-3beta-ol and dammara-18(28),21-dien-3beta-ol); Y258H (mutation in region responsible for product differentiation. Mutant produces 43.6% lupeol, 6.2% butyrospermol and 42.4% of dammara-18(E),21-dien-3beta-ol, dammara-18(Z),21-dien-3beta-ol and dammara-18(28),21-dien-3beta-ol)
Names used: OEW

Xiong, Q.; Zhu, X.; Wilson, W.K.; Ganesan, A.; Matsuda, S.P. Enzymatic synthesis of an indole diterpene by an oxidosqualene cyclase: mechanistic, biosynthetic, and phylogenetic implications (2003), J. Am. Chem. Soc., 125, 9002-9003.
Organisms: Arabidopsis thaliana
Protein: isoform LUP1
Substrates and products: 3-(omega-oxidogeranlygeranyl)indole -> petromindole (substrate undergoes protonation, epoxide ring opening, and chair-chair bicyclization to cation. A Markovnikov intermediate is strongly favored, and its cyclization to indole forms the final product)
Cloning: expression in Saccharomyces cerevisiae lacking lanosterol synthase activity

Shan, H.; Segura, M.J.; Wilson, W.K.; Lodeiro, S.; Matsuda, S.P. Enzymatic cyclization of dioxidosqualene to heterocyclic triterpenes (2005), J. Am. Chem. Soc., 127, 18008-18009.
Organisms: Arabidopsis thaliana
Protein: isoform LUP1
Substrates and products: (3S,22S)-2,3:22,23-dioxidosqualene -> (2R,4aR,6aS,6bS,10R,12aS,14aR,14bS)-2-(1-hydroxy-1-methylethyl)-4a,6a,6b,9,9,12a-hexamethylicosahydro-2H-phenanthro[1,2-h]chromen-10-ol + (3alpha,5xi,8alpha,9xi,10alpha,13aalpha,14beta,17xi,20R,24R)-20,24-epoxydammarane-3,25-diol + (3alpha,5xi,8alpha,9xi,10alpha,13alpha,14beta,17xi,24R)-20,24-epoxydammarane-3,25-diol (product: products 5_4_99.B3_11.8, 5_4_99.B3_11.9a and 5_4_99.B3_11.9b in ratio 3:4:2, almost complete consumption of substrate)
Cloning: expression in Saccharomyces cerevisiae lacking lanosterol and ergosterol synthase activities

Xiong, Q.; Rocco, F.; Wilson, W.K.; Xu, R.; Ceruti, M.; Matsuda, S.P. Structure and reactivity of the dammarenyl cation: configurational transmission in triterpene synthesis (2005), J. Org. Chem., 70, 5362-5375.
Organisms: Arabidopsis thaliana
Reaction and mechanism: (3S)-2,3-epoxy-2,3-dihydrosqualene = lupeol (the C17 configuration of the tetracyclic intermediate dammarenyl cation can be deduced from the angular methyl configuration of the pentacyclic or 6-6-6-6 tetracyclic product)
Substrates and products: (18E)-22,23-dihydro-20-oxa-oxidosqualene -> 3beta-hydroxy-22,23,24,25,26,27-hexanor-17beta-dammaran-20-one + ? (the 20-oxa substitution has negligible effect on substrate binding and on the activation energies; product: sole product); 2,3-oxidosqualene -> lupeol

Segura, M.J.; Meyer, M.M.; Matsuda, S.P. Arabidopsis thaliana LUP1 converts oxidosqualene to multiple triterpene alcohols and a triterpene diol (2000), Org. Lett., 2, 2257-2259.
Organisms: Arabidopsis thaliana
Protein: isoform LUP1
Substrates and products: 2,3-oxidosqualene -> lupeol + germanicol + beta-amyrin + taraxasterol + psi-taraxasterol + 3,20-dihydroxylupane

Kushiro, T.; Hoshino, M.; Tsutsumi, T.; Kawai, K.i.; Shiro, M.; Shibuya, M.; Ebizuka, Y. Stereochemical course in water addition during LUP1-catalyzed triterpene cyclization (2006), Org. Lett., 8, 5589-5592.
Organisms: Arabidopsis thaliana
Protein: isoform LUP1
Substrates and products: 2,3-oxidosqualene -> lupeol (product: enzyme additionally catalyzes the stereospecific addition of water to yield 3beta,20-dihydroxylupane without rotation of the C19-C20 bond)

Herrera, J.B.; Bartel, B.; Wilson, W.K.; Matsuda, S.P. Cloning and characterization of the Arabidopsis thaliana lupeol synthase gene (1998), Phytochemistry, 49, 1905-1911.
Organisms: Arabidopsis thaliana
Protein: LUP1 (Q9C5M3)
Substrates and products: (3S)-2,3-oxidosqualene -> lupeol (product: beta-amyrin is a minor product)
Cloning: expression in Saccharomyces cerevisiae

Husselstein-Muller, T.; Schaller, H.; Benveniste, P. Molecular cloning and expression in yeast of 2,3-oxidosqualene-triterpenoid cyclases from Arabidopsis thaliana (2001), Plant Mol. Biol., 45, 75-92.
Organisms: Arabidopsis thaliana
Protein: LUP1 (Q9C5M3)
Substrates and products: (3S)-oxidosqualene -> lupeol
Variants: functional expression in Saccharomyces cerevisiae lacking lanosterol synthase activity results in production of lupeol
Cloning: expression in Saccharomyces cerevisiae
Names used: 2,3-oxidosqualene-triterpenoid cyclase; AtLUP1

Kushiro, T.; Shibuya, M.; Ebizuka, Y. Cryptic regiospecificity in deprotonation step of triterpene biosynthesis catalyzed by new members of lupeol synthase (1999), Tetrahedron Lett., 40, 5553-5556.
Organisms: Arabidopsis thaliana, Olea europaea, Taraxacum officinale
Protein: isoform LUP1 [Arabidopsis thaliana]
Substrates and products: (3S)-2,3-oxidosqualene -> lupeol (no discrimination of the terminal two methyl groups of substrate, proton abstraction occurs from both methyl groups in equal ratio. This is in contrast to Olea europea and Taraxacum officinale enzymes, which abstract the proton exclusively from (Z)-methyl of substrate) [Arabidopsis thaliana]; (3S)-2,3-oxidosqualene -> lupeol (strict discrimination of the terminal two methyl groups of substrate, proton abstraction occurs exclusively from (Z)-methyl of 2,3-oxidosqualene. Mechanism is similar in Olea europea enzyme, but not in Arabidopsis thaliana LUP1 enzyme) [Taraxacum officinale]; (3S)-2,3-oxidosqualene -> lupeol (strict discrimination of the terminal two methyl groups of substrate, proton abstraction occurs exclusively from (Z)-methyl of 2,3-oxidosqualene. Mechanism is similar in Taraxacum officinale enzyme, but not in Arabidopsis thaliana LUP1 enzyme) [Olea europaea]

Kushiro, T.; Shibuya, M.; Masuda, K.; Ebizuka, Y. A novel multifunctional triterpene synthase from Arabidopsis thaliana (2000), Tetrahedron Lett., 41, 7705-7710.
Organisms: Arabidopsis thaliana
Protein: LUP1 (Q9C5M3) (isoform LUP1)
Substrates and products: (3S)-2,3-oxidosqualene -> lupeol
Variants: construction of chimera between Arabidopsis thaliana YUP8H12R.43 multifunctional triterpene synthase and LUP1 lupeol synthase. Mutant with N-terminal half of LUP1 and C-terminal half of YUP8H12R.43 gives a product pattern similar to native LUP1 with increased production of minor compounds. Mutant LUP1 containing amino acids corresponding to residues 184 to 398 from YUP8H12R.43 gives an almost identical product pattern with native LUP1. Mutant YUP8H12R.43 containing amino acids corresponding to residues 184 to 395 from LUP1 shows similar product multiplicity to that observed in YUP8H12R.43 Arabidopsis thaliana
Cloning: expression in Saccharomyces cerevisiae

Pena-Rodriguez, L.M.; Yam-Puc, A.; Knispel, N.; Schramek, N.; Huber, C.; Grassberger, C.; Ramirez-Torres, F.G.; Escalante-Erosa, F.; Garcia-Sosa, K.; Hiebert-Giesbrecht, M.R.; Chan-Bacab, M.J.; Godoy-Hernandez, G.; Bacher, A.; Eisenreich, W. Isotopologue profiling of triterpene formation under physiological conditions. Biosynthesis of Lupeol-3-(3-R-hydroxy)-stearate in Pentalinon andrieuxii (2014), J. Org. Chem., 79, 2864-2873.
Organisms: Pentalinon andrieuxii
Substrates and products: the labeling profile of lupeol-3-(3'-hydroxy)-sterarate (procrim b) from a 13CO2 pulse/chase experiment using Pentalinon andrieuxii plants grown under quasi physiological conditions is reported. The 13C-pattern reveals the origin of the isopentyl diphosphate/demethylallyl diphosphate precursors, as well as important details on the cyclization processes occurring in the biosynthesis of lupeol-3-(3'-hydroxy)-sterarate
Source tissue: leaf
Names used: lupeol synthase

Fan, G.; Zhai, Q.; Zhan, Y. Gene expression of lupeol synthase and biosynthesis of nitric oxide in cell suspension cultures of Betula platyphylla in response to a Phomopsis elicitor (2013), Plant Mol. Biol. Rep., 31, 296-302.
Organisms: Betula platyphylla
Expression: up-regulated (LUS gene expression is found to increase abruptly 10 h after Phomopsis induction); up-regulated (NaNO2 and L-arginine and NO donor sodium nitroprusside (SNP) are found to increase both NO production and LUS gene expression)
Source tissue: cell culture
Names used: lupeol synthase; LUS

Andre, C.; Legay, S.; Deleruelle, A.; Nieuwenhuizen, N.; Punter, M.; Brendolise, C.; Cooney, J.; Lateur, M.; Hausman, J.; Larondelle, Y.; Laing, W. Multifunctional oxidosqualene cyclases and cytochrome P450 involved in the biosynthesis of apple fruit triterpenic acids (2016), New Phytol., 211, 1279-1294 .
Organisms: Malus domestica
Protein: A0A142LT04 (hybrid)
Natural substrates and products: (S)-2,3-oxidosqualene <=> beta-amyrin (via dammarenyl cation, low activity); (S)-2,3-oxidosqualene <=> lupeol (via dammarenyl cation)
Substrates and products: MdOSC5 cyclizes 2,3-oxidosqualene into lupeol and beta-amyrin at a ratio of 95:5
Function: evolution (enzyme MdOSC5 contain the highly conserved DCTAE motif, which is implicated in substrate binding, and six repeats of the QW motifs, typical of the triterpene synthase superfamily. MdOSC5 is located in linkage group LG17, sequence comparisons and phylogenetic analysis); metabolism (MdOSC1 and MdOSC5 are key genes in apple fruit triterpene biosynthesis, analysis of biosynthetic pathway of triterpenic acids in apple, overview. The gene expression of MdOSC1 is linked to the concentrations of ursolic and oleanolic acid); analysis of triterpenes from apple fruits in a collection of 20 contrasting apple cultivars, expression patterns of triterpene-related genes in different apple cultivars, overview; physiological function (the enzyme is involved in the biosynthesis of pentacyclic triterpenes, which, in apple, account for 32-70% of the epicuticular waxes, depending on the cultivar)
Source tissue: epidermis; fruit
Variants: transient expression of MdOSC1 and MdOSC5 together with CYP716A175 confirms the ratio between the different triterpene backbones observed after transient expression of MdOSC1 and MDOSC5 alone, overview
Cloning: gene OSC1, DNA and amino acid sequence determination and analysis, sequence comparisons and phylogenetic analysis, quantitative real-time PCR expression analysis of the enzyme in apple fruits, functional recombinant expression in Nicotiana benthamiana leaves via transformation by Agrobacterium tumefaciens strain GV3101 resulting in production of alpha-amyrin, beta-amyrin, and lupeol. Cells transiently expressing MdOSC5 cDNA are found to generate lupeol as a major component and beta-amyrin as a minor product, in a ratio of 95:5
Names used: MdOSC5; OSC5

Nasrollahi, V.; Mirzaie-Asl, A.; Piri, K.; Nazeri, S.; Mehrabi, R. The effect of drought stress on the expression of key genes involved in the biosynthesis of triterpenoid saponins in liquorice (Glycyrrhiza glabra) (2014), Phytochemistry, 103, 32-37 .
Organisms: Glycyrrhiza glabra
Protein: LUS1 (Q764T8)
Function: metabolism (the enzyme is involved in the glycyrrhizin biosynthetic pathway. Controlled drought stress up-regulates the expression of key genes involved in the biosynthesis of triterpenoid saponins and directly enhances the production of secondary metabolites, including glycyrrhizin, in liquorice plants)
Expression: semi-quantitative RT-PCR assays to evaluate the gene expression levels of sequalene synthase (SQS), beta-amyrin synthase (bAS), lupeol synthase (LUS) and cycloartenol synthase (CAS) during stress of seedlings. The expression of the LUS gene is not detectable. Due to osmotic stress, the gene expression levels of SQS and bAS are increased, whereas those of CAS are relatively unchanged at the seedling stage. At the adult plant stage, the expression levels of SQS and bAS are increased under drought stress conditions, whereas the gene expression level of CAS remain relatively constant. controlled drought stress up-regulates the expression of key genes involved in the biosynthesis of triterpenoid saponins and directly enhances the production of secondary metabolites, including glycyrrhizin, in liquorice plant
Source tissue: root; seedling; stolon
Cloning: gene LUS1, semi-quantitative RT-PCR enzyme expression analysis
Names used: LUS

Loeschcke, A.; Dienst, D.; Wewer, V.; Hage-Huelsmann, J.; Dietsch, M.; Kranz-Finger, S.; Hueren, V.; Metzger, S.; Urlacher, V.B.; Gigolashvili, T.; Kopriva, S.; Axmann, I.M.; Drepper, T.; Jaeger, K.E. The photosynthetic bacteria Rhodobacter capsulatus and Synechocystis sp. PCC 6803 as new hosts for cyclic plant triterpene biosynthesis (2017), PLoS ONE, 12, e0189816 .
Organisms: Arabidopsis thaliana
Protein: LUP1 (Q9C5M3)
Natural substrates and products: (3S)-2,3-epoxy-2,3-dihydrosqualene -> lupeol
Variants: 2,3-oxidosqualene production is implemented and subsequently combined with different cyclization reactions catalyzed by the representative oxidosqualene cyclases CAS1 (cycloartenol synthase), LUP1 (lupeol synthase), THAS1 (thalianol synthase) and MRN1 (marneral synthase), derived from model plant Arabidopsis thaliana, in the two alternative hosts for biosynthesis of cyclic plant triterpenes, the metabolically versatile photosynthetic alpha-proteobacterium Rhodobacter capsulatus strain SB1003 and cyanobacterium Synechocystis sp. PCC 6803, triterpene pathway design, overview. While successful accumulation of 2,3-oxidosqualene can be detected by LC-MS analysis in both hosts, cyclase expression results in differential production profiles. CAS1 catalyzes conversion to only cycloartenol, but expression of LUP1 yields lupeol and a triterpenoid matching an oxidation product of lupeol, lupX, in both hosts. In contrast, THAS1 expression does not lead to cyclic product formation in either host, whereas MRN1-dependent production of marnerol and hydroxymarnerol is observed in Synechocystis but not in Rhodobacter capsulatus. 2,3-Oxidosqualene cyclization in heterologous phototrophic bacteria is basically feasible but efficient conversion depends on both the respective cyclase enzyme and individual host properties
Cloning: gene LUP1, recombinant expression in Rhodobacter capsulatus strain SB1003. and Synechocystis sp. PCC 6803 using promoters Pnif and PcoaT, coexpression with CAS1, THAS1, and MRN1. Subcloning in Saccharomyces cerevisiae strain GIL77. Isolation of triterpenes, while cycloartenol and lupeol represent typical plant triterpenes with tetracyclic plant sterol and pentacyclic plant triterpene scaffolds, respectively, thalianol and marneral exhibit more unusual tri- and monocyclic structures. Expression of LUP1 yields lupeol and a triterpenoid matching an oxidation product of lupeol, in both hosts. In Rhodobacter capsulatus and Synechocystis, LUP1-mediated formation of oxidized lupeol derivatives appears to be favored
Names used: At1g78970 (locus name); LUP1